MNXR195824: pimeloyl-CoA dehydrogenase

Reaction: NADH + 6-carboxyhex-2-enoyl-CoA + H(+) = 6-carboxyhexanoyl-CoA + NAD(+)
Mass and charge balanced.
Compounds:
- NADH (MNXM10; chebi:57945), C21H27N7O14P2, charge -2, SMILES NC(=O)C1=CN([C@@H]2O[C@H](COP(=O)([O-])OP(=O)([O-])OC[C@H]3O[C@@H](N4C=NC5=C4N=CN=C5N)[C@H](O)[C@@H]3O)[C@@H](O)[C@H]2O)C=CC1
- 6-carboxyhex-2-enoyl-CoA (MNXM1371486; chebi:57359), C28H39N7O19P3S, charge -5, SMILES CC(C)(COP(=O)([O-])OP(=O)([O-])OC[C@H]1O[C@@H](N2C=NC3=C2N=CN=C3N)[C@H](O)[C@@H]1OP(=O)([O-])[O-])[C@@H](O)C(=O)NCCC(=O)NCCSC(=O)C=CCCCC(=O)[O-]
- H(+) (MNXM1; mnx:PROTON), H, charge 1, SMILES [H+]
- 6-carboxyhexanoyl-CoA (MNXM727687; chebi:57360), C28H41N7O19P3S, charge -5, SMILES CC(C)(COP(=O)([O-])OP(=O)([O-])OC[C@H]1O[C@@H](N2C=NC3=C2N=CN=C3N)[C@H](O)[C@@H]1OP(=O)([O-])[O-])[C@@H](O)C(=O)NCCC(=O)NCCSC(=O)CCCCCC(=O)[O-]
- NAD(+) (MNXM8; chebi:57540), C21H26N7O14P2, charge -1, SMILES NC(=O)C1=CC=C[N+]([C@@H]2O[C@H](COP(=O)([O-])OP(=O)([O-])OC[C@H]3O[C@@H](N4C=NC5=C4N=CN=C5N)[C@H](O)[C@@H]3O)[C@@H](O)[C@H]2O)=C1
EC numbers: 1.3.1.62 (pimeloyl-CoA dehydrogenase)

The same reaction in each source database:
- Rhea 19665: 6-carboxyhexanoyl-CoA + NAD(+) = 6-carboxyhex-2-enoyl-CoA + NADH + H(+)
